One subsystem of iECW_1372, a genome-scale metabolic model of Escherichia coli W: 16 reactions and 15 genes.

- (R)-2,3-Dihydroxy-3-methylbutanoate -> 3-Methyl-2-oxobutanoate + H2O in the cytosol. Dihydroxy-acid dehydratase (2,3-dihydroxy-3-methylbutanoate) (EC 4.2.1.9), encoded by ilvD [ECW_m4070].
- 3-Methyl-2-oxobutanoate + Acetyl-CoA + H2O -> 3-Carboxy-3-hydroxy-4-methylpentanoate + CoA + H+ in the cytosol. 2-isopropylmalate synthase (EC 2.3.3.13), encoded by leuA [ECW_m0074].
- 2-Isopropylmaleate + H2O <-> 3-Carboxy-3-hydroxy-4-methylpentanoate in the cytosol. 2-isopropylmalate hydratase (EC 4.2.1.33), encoded by leuD [ECW_m0071] and leuC [ECW_m0072].
- 2-Oxoglutarate + L-Valine <-> 3-Methyl-2-oxobutanoate + L-Glutamate in the cytosol. Valine transaminase (EC 2.6.1.42, 2.6.1.6), encoded by ilvE [ECW_m4069].
- 3-Methyl-2-oxobutanoate + L-Alanine <-> Pyruvate + L-Valine in the cytosol. Valine-pyruvate aminotransferase (EC 2.6.1.66), encoded by avtA [ECW_m3846].
- 2-Oxobutanoate + H+ + Pyruvate -> (S)-2-Aceto-2-hydroxybutanoate + CO2 in the cytosol. 2-aceto-2-hydroxybutanoate synthase (EC 2.2.1.6), encoded by (ilvN [ECW_m3968] and ilvB [ECW_m3969]) or (ilvI [ECW_m0077] and ilvH [ECW_m0078]).
- (S)-2-Aceto-2-hydroxybutanoate + H+ + NADPH <-> (R)-2,3-Dihydroxy-3-methylpentanoate + NADP+ in the cytosol. Ketol-acid reductoisomerase (2-Acetolactate) (EC 1.1.1.86), encoded by ilvC [ECW_m4073].
- (R)-2,3-Dihydroxy-3-methylpentanoate -> (S)-3-Methyl-2-oxopentanoate + H2O in the cytosol. Dihydroxy-acid dehydratase (2,3-dihydroxy-3-methylpentanoate) (EC 4.2.1.9), encoded by ilvD [ECW_m4070].
- 2-Oxoglutarate + L-Isoleucine <-> (S)-3-Methyl-2-oxopentanoate + L-Glutamate in the cytosol. Isoleucine transaminase (EC 2.6.1.42), encoded by ilvE [ECW_m4069].
- 4-Methyl-2-oxopentanoate + L-Glutamate -> 2-Oxoglutarate + L-Leucine in the cytosol. Leucine transaminase (irreversible) (EC 2.6.1.42, 2.6.1.6, 2.6.1.67), encoded by ilvE [ECW_m4069] or tyrB [ECW_m4419].
- H+ + 2 Pyruvate -> (S)-2-Acetolactate + CO2 in the cytosol. Acetolactate synthase (EC 2.2.1.6), encoded by (ilvN [ECW_m3968] and ilvB [ECW_m3969]) or (ilvI [ECW_m0077] and ilvH [ECW_m0078]).
- (R)-2,3-Dihydroxy-3-methylbutanoate + NADP+ <-> (S)-2-Acetolactate + H+ + NADPH in the cytosol. Ketol-acid reductoisomerase (2,3-dihydroxy-3-methylbutanoate) (EC 1.1.1.86, 1.1.1.383), encoded by ilvC [ECW_m4073].
- 3-Carboxy-2-hydroxy-4-methylpentanoate + NAD+ -> 3-Carboxy-4-methyl-2-oxopentanoate + H+ + NADH in the cytosol. 3-isopropylmalate dehydrogenase (EC 1.1.1.85), encoded by leuB [ECW_m0073].
- 3-Carboxy-4-methyl-2-oxopentanoate + H+ -> 4-Methyl-2-oxopentanoate + CO2 in the cytosol. 2-Oxo-4-methyl-3-carboxypentanoate decarboxylation (EC 1.1.1.85), spontaneous (no gene).
- 3-Carboxy-2-hydroxy-4-methylpentanoate <-> 2-Isopropylmaleate + H2O in the cytosol. 3-isopropylmalate dehydratase (EC 4.2.1.33), encoded by leuD [ECW_m0071] and leuC [ECW_m0072].
- L-Threonine -> 2-Oxobutanoate + Ammonium in the cytosol. L-threonine deaminase (EC 4.3.1.19), encoded by tdcB [ECW_m3386] or ilvA [ECW_m4071].

Genes: ilvN, ilvB, ilvI, ilvH, ilvD, ilvE, leuB, leuD, leuC, leuA, ilvC, tyrB, tdcB, ilvA, avtA

Subsystem: Valine, Leucine, and Isoleucine Metabolism